L-histidine degradation into L-glutamate in Erwinia tasmaniensis (strain DSM 17950 / CFBP 7177 / CIP 109463 / NCPPB 4357 / Et1/99)

Class: Amino-acid degradation

Sub-pathway: N-formimidoyl-L-glutamate from L-histidine
Step 3 of 3: Imidazolonepropionase, gene hutI (ETA_22200), UniProt B2VC08, EC 3.5.2.7
  4-imidazolone-5-propanoate + H2O = N-formimidoyl-L-glutamate [RHEA:23660]
  Cofactors: Zn(2+), Fe(3+)
  Location: Cytoplasm
  Evidence for the pathway: by sequence model
